# atoC regulon

Organism: Escherichia coli str. K-12 substr. MG1655
Source: Abasy Atlas

Activated targets (4):
- atoB (b2224), AtoB: strong evidence
- atoA (b2222), acetyl-CoA:acetoacetyl-CoA transferase, β subunit: strong evidence
- atoD (b2221), acetyl-CoA:acetoacetyl-CoA transferase, α subunit: strong evidence
- atoE (b2223), predicted short chain fatty acid transporter: strong evidence

Regulator gene: b2220, DNA-binding transcriptional activator/ornithine decarboxylase inhibitor AtoC
